BioModels BIOMD0000000181: Sriram2007_CellCycle

Organism: Opisthokonta
Publication: PMID 18203579
Annotated as: KEGG sce04111, GO:0000278, Reactome REACT_152

The model reproduces the time profile of species depicted in Figure 12a and 12 b. The authors communicated to the curator that there is a typo in the paper, the values of kd1 and kd2 are reversed. Model successfully reproduced using MathSBML.


Species
- T1: initial 6; UniProt P25302 SWI4
- T2: initial 5; UniProt P11746 MCM1
- T3: initial 1; UniProt P08153 SWI5
- C1: initial 0; UniProt P20437 CLN1; UniProt P00546 CDC28
- C2: initial 0; UniProt P24868 CLB1; UniProt P00546 CDC28
- C3: initial 0; UniProt P38634 SIC1

Reactions
1. R1: (nothing) => T1
   rate = compartment * j1
   GO:0045727
2. R2: (nothing) => T1
   modifier: T3 (raises the rate)
   rate = compartment * vd1 * T3^n / (km1^n + T3^n)
   GO:0045727
3. R3: (nothing) => T1
   modifier: C1 (raises the rate)
   rate = compartment * kc1 * C1
   GO:0045727
4. R4: T1 => (nothing)
   rate = compartment * kd1 * T1
   GO:0044257
5. R5: (nothing) => T2
   rate = compartment * j2
   GO:0045727
6. R6: (nothing) => T2
   modifier: T1 (raises the rate)
   rate = compartment * vd2 * T1^n / (km2^n + T1^n)
   GO:0045727
7. R7: (nothing) => T2
   modifier: C2 (raises the rate)
   rate = compartment * kc2 * C2
   GO:0045727
8. R8: T2 => (nothing)
   rate = compartment * kd2 * T2
   GO:0044257
9. R9: (nothing) => T3
   rate = compartment * j3
   GO:0045727
10. R10: (nothing) => T3
   modifier: T2 (raises the rate)
   rate = compartment * vd3 * T2^n / (km3^n + T2^n)
   GO:0045727
11. R11: (nothing) => T3
   modifier: C3 (raises the rate)
   rate = compartment * kc3 * C3
   GO:0045727
12. R12: T3 => (nothing)
   rate = compartment * kd3 * T3
   GO:0044257
13. R13: (nothing) => C1
   modifiers: T1 (raises the rate), C2 (lowers the rate)
   rate = compartment * v12 * T1^n / (k120^n + T1^n + C2^n)
   GO:0045727
14. R14: C1 => (nothing)
   rate = compartment * kd4 * C1
   GO:0044257
15. R15: (nothing) => C2
   modifiers: T2 (raises the rate), C3 (lowers the rate)
   rate = compartment * v11 * T2^n / (k110^n + T2^n + C3^n)
   GO:0045727
16. R16: C2 => (nothing)
   rate = compartment * kd5 * C2
   GO:0044257
17. R17: (nothing) => C3
   modifiers: T3 (raises the rate), C1 (lowers the rate)
   rate = compartment * v10 * T3^n / (k100^n + T3^n + C1^n)
   GO:0045727
18. R18: C3 => (nothing)
   rate = compartment * kd6 * C3
   GO:0044257

Parameters
j1 = 0.9 nM min 1; vd1 = 6 nM min 1; n = 2; km1 = 5 nM; kc1 = 0.2 min 1; kd1 = 0.8 min 1; j2 = 0.5 nM min 1; vd2 = 1.052 nM min 1; km2 = 5 nM; kc2 = 0.22 min 1; kd2 = 0.9 min 1; j3 = 0.2 nM min 1
vd3 = 3 nM min 1; km3 = 5 nM; kc3 = 0.6 min 1; kd3 = 0.8 min 1; v12 = 15 nM min 1; k120 = 10 nM; kd4 = 0.16 min 1; v11 = 15 nM min 1; k110 = 10 nM; kd5 = 0.16 min 1; v10 = 15 nM min 1; k100 = 10 nM
kd6 = 0.16 min 1